L-leucine biosynthesis

Source: MetaCyc pathway diagram

Processes:
1. 3-methyl-2-oxobutanoate + acetyl-CoA + H2O => H+ + coenzyme A + (2S)-2-isopropylmalate
   catalysed by: LeuA (inhibited by leu)
2. (2S)-2-isopropylmalate => H2O + 2-isopropylmaleate
   catalysed by: 3-isopropylmalate dehydratase; isopropylmalate isomerase (LeuD, LeuC)
3. H2O + 2-isopropylmaleate => (2R,3S)-3-isopropylmalate
   catalysed by: isopropylmalate isomerase (LeuD, LeuC)
4. NAD+ + (2R,3S)-3-isopropylmalate <=> H+ + (2S)-2-isopropyl-3-oxosuccinate + NADH
   catalysed by: 3-methylmalate dehydrogenase / 3-isopropylmalate dehydrogenase; HphB; DmlA; LeuB
5. (2S)-2-isopropyl-3-oxosuccinate + H+ => CO2 + 4-methyl-2-oxopentanoate
6. glu + 4-methyl-2-oxopentanoate <=> leu + 2-oxoglutarate
   catalysed by: tryptophan aminotransferase [cytoplasm]; TyrB (needs or is activated by PLP) (inhibited by tyr, 3-methyl-2-oxobutanoate, leu); branched-chain amino acid aminotransferase; IlvE

Identifier: LEUSYN-PWY
